MNXR187368: reaction in the MetaNetX namespace

Reaction: a reduced two electron carrier + O2 + 4,4'-diaponeurosporen-1-ol = 4,4'-diaponeurosporen-1,1-diol + Acceptor + H2O
Not balanced or not checked.
Compounds:
- a reduced two electron carrier (MNXM36; metacycM:Donor-H2), H4*, charge 0, SMILES [H][*]([H])([H])[H]
- O2 (MNXM735438; chebi:15379), O2, charge 0, SMILES O=O
- 4,4'-diaponeurosporen-1-ol (MNXM818721; metacycM:CPD-20648), C30H42O, charge 0, SMILES CC(C)=CCC/C(C)=C/C=C/C(C)=C/C=C/C=C(C)/C=C/C=C(C)/C=C/C=C(\C)CO
- 4,4'-diaponeurosporen-1,1-diol (MNXM818722; metacycM:CPD-20649), C30H42O2, charge 0, SMILES CC(C)=CCC/C(C)=C/C=C/C(C)=C/C=C/C=C(C)/C=C/C=C(C)/C=C/C=C(\C)C(O)O
- Acceptor (MNXM8975; keggC:C00028)
- H2O (WATER; mnx:WATER), H2O, charge 0, SMILES [H]O[H]

The same reaction in each source database:
- MetaCyc RXN-19153: 4,4'-diaponeurosporen-1-ol + dioxygen + a reduced two electron carrier => 4,4'-diaponeurosporen-1,1-diol + H2O + an oxidized electron carrier
- ModelSEED rxn47283: O2 + Donor-H2 + 4,4'-diaponeurosporen-1-ol = H2O + Acceptor + 4,4'-diaponeurosporen-1,1-diol
